Type: synthetic organic, approved drug

Targets:
β1-adrenoceptor [Adrb1] (antagonist; pKi 8.2; rat; PMID 28400472)
β1-adrenoceptor [ADRB1] (antagonist, selective; pKi 7.6-8.1; human; PMID 15655528, 28400472, 21865315, 24250787, 10372227, 35762357, 41485077, 36351797)
β1-adrenoceptor [ADRB1] (antagonist; pA2 8.0-8.8; human; PMID 28400472, 15716385, 24608857, 24250787)
β2-adrenoceptor [Adrb2] (antagonist; pKi 5.8; rat; PMID 28400472)
β2-adrenoceptor [ADRB2] (antagonist; pA2 6.8-6.9; human; PMID 28400472, 24608857)
β2-adrenoceptor [ADRB2] (antagonist; pKi 6.3-6.5; human; PMID 28400472, 21865315, 10372227, 35762357, 41485077, 36351797)
β3-adrenoceptor [ADRB3] (antagonist; pA2 5.0-5.4; human; PMID 16129733)
β3-adrenoceptor [ADRB3] (antagonist; pKi 5.7; human; PMID 15655528, 28400472)

Ligand: bisoprolol